Ras signaling through RASSF proteins
Ras signaling through RASSF proteins. Howard Donninger, et al. Semin Cell Dev Biol. ;58:86-95. PMC5034565, Fig. 1

RASSF1A has a complex role in regulating Ras signaling through Raf-1 and AKT, primarily through its interactions with the MST2 and Src kinases and the PP1A phosphatase. Activation of Raf/MAPK signaling therefore consists of multiple feedback/control loops and should be thought of more as a complex network rather than a linear pathway. The presence/absence of RASSF1A together with cell context will likely govern the output signals from Ras signaling through this pathway.

Possible Homo sapiens genes, matched automatically to the figure's text: AKT1, RAF1, AKT2, AKT3, MAPK8, MAPK11, MAPK14, MAPK3, STK3, PPP1CA, HRAS, KRAS, MAPK1, SRC, MAPK10, NRAS, MAPK9, MAPK12, MAPK13
